EC 3.6.1.12: dCTP diphosphatase

Other names: dCTPase; dCTP pyrophosphatase; deoxy-CTPase; deoxycytidine-triphosphatase
Class: Hydrolases (EC 3.-.-.-) > Acting on acid anhydrides (EC 3.6.-.-) > In phosphorus-containing anhydrides (EC 3.6.1.-)
Reaction catalysed:
- dCTP + H2O = dCMP + diphosphate + H(+)
Rhea reactions: dCTP + H2O = dCMP + diphosphate + H(+) (RHEA:22636)
Comments:
- Also hydrolyzes dCDP to dCMP and phosphate.
Cofactors recorded on its proteins: Mg(2+) (46)

Swiss-Prot proteins (48 in 48 organisms):
- Bos taurus (Bovine): DCTPP1 (Q32KY6)
- Enterobacter sp. (strain 638): nudI (A4WDK7)
- Enterobacteria phage LZ5 (Bacteriophage LZ5): 56 (Q94MV8)
- Enterobacteria phage T4 (Bacteriophage T4): 56 (P39262)
- Escherichia coli (strain 55989 / EAEC): nudI (B7LAR6)
- Escherichia coli (strain ATCC 8739 / DSM 1576 / NBRC 3972 / NCIMB 8545 / WDCM 00012 / Crooks): nudI (B1IXT6)
- Escherichia coli (strain K12 / DH10B): nudI (B1X8W4)
- Escherichia coli (strain K12 / MC4100 / BW2952): nudI (C4ZU93)
- Escherichia coli (strain K12): nudI (P52006)
- Escherichia coli (strain SE11): nudI (B6I7J4)
- Escherichia coli (strain SMS-3-5 / SECEC): nudI (B1LLK5)
- Escherichia coli (strain UTI89 / UPEC): nudI (Q1R9G4)
- Escherichia coli O127:H6 (strain E2348/69 / EPEC): nudI (B7UFR3)
- Escherichia coli O139:H28 (strain E24377A / ETEC): nudI (A7ZP69)
- Escherichia coli O157:H7: nudI (Q8XE00)
- Escherichia coli O17:K52:H18 (strain UMN026 / ExPEC): nudI (B7N5L6)
- Escherichia coli O1:K1 / APEC: nudI (A1ADA3)
- Escherichia coli O45:K1 (strain S88 / ExPEC): nudI (B7MG18)
- Escherichia coli O6:H1 (strain CFT073 / ATCC 700928 / UPEC): nudI (Q8FFM5)
- Escherichia coli O6:K15:H31 (strain 536 / UPEC): nudI (Q0TFJ1)
- Escherichia coli O7:K1 (strain IAI39 / ExPEC): nudI (B7NN72)
- Escherichia coli O8 (strain IAI1): nudI (B7M5T3)
- Escherichia coli O81 (strain ED1a): nudI (B7MXT2)
- Escherichia coli O9:H4 (strain HS): nudI (A8A2B8)
- Escherichia fergusonii (strain ATCC 35469 / DSM 13698 / CCUG 18766 / IAM 14443 / JCM 21226 / LMG 7866 / NBRC 102419 / NCTC 12128 / CDC 0568-73): nudI (B7LM80)
- Homo sapiens (Human): DCTPP1 (Q9H773)
- Klebsiella pneumoniae subsp. pneumoniae (strain ATCC 700721 / MGH 78578): nudI (A6TBV3)
- Klebsiella variicola (strain 342) (Klebsiella pneumoniae): nudI (B5XNX5)
- Mus musculus (Mouse): Dctpp1 (Q9QY93)
- Rattus norvegicus (Rat): Dctpp1 (Q91VC0)
- Salmonella agona (strain SL483): nudI (B5EZH4)
- Salmonella arizonae (strain ATCC BAA-731 / CDC346-86 / RSK2980): nudI (A9MJC8)
- Salmonella choleraesuis (strain SC-B67): nudI (Q57M59)
- Salmonella dublin (strain CT_02021853): nudI (B5FNT5)
- Salmonella enteritidis PT4 (strain P125109): nudI (B5R268)
- Salmonella gallinarum (strain 287/91 / NCTC 13346): nudI (B5RCC0)
- Salmonella heidelberg (strain SL476): nudI (B4TBG2)
- Salmonella newport (strain SL254): nudI (B4SYW7)
- Salmonella paratyphi A (strain AKU_12601): nudI (B5BCQ0)
- Salmonella paratyphi A (strain ATCC 9150 / SARB42): nudI (Q5PC77)
- Salmonella paratyphi B (strain ATCC BAA-1250 / SPB7): nudI (A9N5B7)
- Salmonella paratyphi C (strain RKS4594): nudI (C0Q073)
- Salmonella schwarzengrund (strain CVM19633): nudI (B4TPH8)
- Salmonella typhi: nudI (Q8Z544)
- Salmonella typhimurium (strain LT2 / SGSC1412 / ATCC 700720): nudI (Q8ZNF5)
- Shigella flexneri: nudI (Q83KB9)
- Shigella flexneri serotype 5b (strain 8401): nudI (Q0T2N2)
- Shigella sonnei (strain Ss046): nudI (Q3YZV5)
